Momilactone biosynthesis
Oryza sativa pathway, WikiPathways WP2209
Classified as: diterpenoid biosynthetic pathway; momilactone biosynthetic pathway

Phytoalexins Momilactone A and B accumulate in rice husks. Both compounds act in multiple ways such as (1) growth inhibitors involved in seed dormancy, (2) play an important role in the rice plant defense system against pathogens and insects and (3) contribute to allelopathy where they inhibit the growth of weeds. They are also known to be induced by the jasmonic acid plant growth hormone.

Steps of the pathway:
- [Geranylgeranyl diphosphate biosynthesis II (plastidic)] -> Geranylgeranyl Diphosphate
- Geranylgeranyl Diphosphate -> Syn-copalyl Diphosphate (catalysed by LOC_Os04g09900.1)
- Syn-copalyl Diphosphate -> [Oryzalexin S biosynthesis]
- Syn-copalyl Diphosphate -> 9-beta-primara-7,15-diene (catalysed by LOC_Os04g10060.1)
- 9-beta-primara-7,15-diene -> 3β-Hydroxy-9β-pimara-7,15-diene-19,6β-olide (catalysed by (LOC_Os04g09920 (CYP99A3), LOC_Os04g10160 (CYP99A2)))
- 3β-Hydroxy-9β-pimara-7,15-diene-19,6β-olide -> Momilactone A (catalysed by LOC_OS04G10010.1)
- Momilactone A -> Momilactone B
- LOC_Os04g54474 (OsTGAP1) (TGAL6) stimulates LOC_Os04g09900.1
- LOC_Os04g54474 (OsTGAP1) (TGAL6) stimulates LOC_Os04g10060.1
- LOC_Os04g54474 (OsTGAP1) (TGAL6) stimulates LOC_Os04g09920 (CYP99A3)
- LOC_Os04g54474 (OsTGAP1) (TGAL6) stimulates LOC_Os04g10160 (CYP99A2)
- LOC_Os04g54474 (OsTGAP1) (TGAL6) stimulates LOC_OS04G10010.1

Also drawn, without a connecting line: Upregulation of gene expression; Catalyst reactions

Gene products (6): TGAL6, LOC_Os04g09900.1, CYP99A3, LOC_Os04g10060.1, CYP99A2, LOC_OS04G10010.1

Small molecules: Momilactone B, 9-beta-primara-7,15-diene, Momilactone A, Syn-copalyl Diphosphate, 3β-Hydroxy-9β-pimara-7,15-diene-19,6β-olide, Geranylgeranyl Diphosphate

Linked pathways: Oryzalexin S biosynthesis; Geranylgeranyl diphosphate biosynthesis II (plastidic)
Diagram labels: Legend
Notes on components:
- LOC_Os04g09900.1: ent-kaurene synthase, chloroplast precursor, putative, expressed//diterpene phytoalexin precursor biosynthetic process pathway//metabolic process//gibberellin metabolic process//ent-copalyl diphosphate synthase
- LOC_Os04g09920 (CYP99A3): CYP99A3, cytochrome P450 monooxygenase
- LOC_Os04g10060.1: ent-kaurene synthase, chloroplast precursor, putative, expressed//metabolic process//diterpene phytoalexin metabolic process//syn-pimara-7,15-diene synthase activity//ent-kaurene synthase
- LOC_Os04g10160 (CYP99A2): cytochrome P450, putative, expressed
- LOC_OS04G10010.1: sex determination protein tasselseed-2, putative, expressed//diterpene phytoalexin precursor biosynthetic process pathway//metabolic process//oxidoreductase activity
References:
- Kanno Y et al. (2006) Characterization of a rice gene family encoding type-A diterpene cyclases. Biosci Biotechnol Biochem. PMID 16861806
- Imai T et al. (2012) Identification of a degradation intermediate of the momilactone a rice phytoalexin by the rice blast fungus. Biosci Biotechnol Biochem. PMID 22313783
- Lee JH et al. (2012) Momilactione B inhibits protein kinase A signaling and reduces tyrosinase-related proteins 1 and 2 expression in melanocytes. Biotechnol Lett. PMID 22215377
- Kato-Noguchi H (2011) The chemical cross talk between rice and barnyardgrass. Plant Signal Behav. PMID 21758010
- Kato-Noguchi H (2011) Convergent or parallel molecular evolution of momilactone A and B: potent allelochemicals, momilactones have been found only in rice and the moss Hypnum plumaeforme. J Plant Physiol. PMID 21620514
- Wang Q et al. (2011) CYP99A3: functional identification of a diterpene oxidase from the momilactone biosynthetic gene cluster in rice. Plant J. PMID 21175892
- Hasegawa M et al. (2010) Phytoalexin accumulation in the interaction between rice and the blast fungus. Mol Plant Microbe Interact. PMID 20615111
- Kato-Noguchi H et al. (2010) Contribution of momilactone A and B to rice allelopathy. J Plant Physiol. PMID 20170980
- Okada A et al. (2009) OsTGAP1, a bZIP transcription factor, coordinately regulates the inductive production of diterpenoid phytoalexins in rice. J Biol Chem. PMID 19635799
- Rodrigues FA et al. (2004) Silicon enhances the accumulation of diterpenoid phytoalexins in rice: a potential mechanism for blast resistance. Phytopathology. PMID 18943541
- Lee SC et al. (2008) Momilactone B, an allelochemical of rice hulls, induces apoptosis on human lymphoma cells (Jurkat) in a micromolar concentration. Nutr Cancer. PMID 18584489
- Toyomasu T et al. (2008) Diterpene phytoalexins are biosynthesized in and exuded from the roots of rice seedlings. Biosci Biotechnol Biochem. PMID 18256463
- Kato-Noguchi H et al. (2008) Secretion of momilactone A from rice roots to the rhizosphere. J Plant Physiol. PMID 17931745
- Shimura K et al. (2007) Identification of a biosynthetic gene cluster in rice for momilactones. J Biol Chem. PMID 17872948
- Kim SJ et al. (2007) Cytotoxic and antitumor activity of momilactone B from rice hulls. J Agric Food Chem. PMID 17326606
- Otomo K et al. (2004) Diterpene cyclases responsible for the biosynthesis of phytoalexins, momilactones A, B, and oryzalexins A-F in rice. Biosci Biotechnol Biochem. PMID 15388982
- Wilderman PR et al. (2004) Identification of syn-pimara-7,15-diene synthase reveals functional clustering of terpene synthases involved in rice phytoalexin/allelochemical biosynthesis. Plant Physiol. PMID 15299118
- Atawong A et al. (2002) Biosynthesis of rice phytoalexin: enzymatic conversion of 3beta-hydroxy-9beta-pimara-7,15-dien-19,6beta-olide to momilactone A. Biosci Biotechnol Biochem. PMID 12005050
- Mohan RS et al. (1996) Biosynthesis of cyclic diterpene hydrocarbons in rice cell suspensions: conversion of 9,10-syn-labda-8(17),13-dienyl diphosphate to 9beta-pimara-7,15-diene and stemar-13-ene. Arch Biochem Biophys. PMID 8651702
- Wickham KA et al. (1992) Biosynthesis of rice phytoalexins: identification of putative diterpene hydrocarbon precursors. Arch Biochem Biophys. PMID 1536568